Organisms with evidence: Saccharopolyspora erythraea NRRL 2338, Micromonospora megalomicea
Source: MetaCyc
The source copy stores no step order; order and directions below are inferred from shared metabolites.

Steps:
1. erythromycin D + oxygen + NADPH + H+ => erythromycin C + H2O + NADP+ (EC 1.14.13.154)
   enzyme: erythromycin D C-12 hydroxylase, gene not recorded
   enzyme: erythromycin D C-12 monooxygenase [Saccharopolyspora erythraea], encoded by eryK (SACE_0713); cofactors: heme b
   enzyme: erythromycin D C-12 monooxygenase [Micromonospora megalomicea], encoded by megK
2. S-adenosyl-L-methionine + erythromycin C => S-adenosyl-L-homocysteine + erythromycin A + H+ (EC 2.1.1.254)
   enzyme: erythromycin C 3''-o-methyltransferase [Saccharopolyspora erythraea], encoded by eryG (SACE_0728)
3. S-adenosyl-L-methionine + erythromycin D => S-adenosyl-L-homocysteine + erythromycin B + H+ (EC 2.1.1.254)
   enzyme: erythromycin D 3''-o-methyltransferase [Saccharopolyspora erythraea], encoded by eryG (SACE_0728)
4. erythromycin B + oxygen + NADPH + H+ => erythromycin A + H2O + NADP+ (EC 1.14.13.154)
   enzyme: erythromycin B 12 monooxygenase [Saccharopolyspora erythraea], encoded by eryK (SACE_0713); cofactors: heme b

Genes (3): eryK, megK, eryG

Pathway name: erythromycin A biosynthesis

Identifier: PWY-7108
Pathway class: Macrolide Antibiotic Biosynthesis
Part of: superpathway of erythromycin biosynthesis (without sugar biosynthesis); superpathway of erythromycin biosynthesis
Expected taxonomic range: Bacteria
